Peptidoglycan recycling in Escherichia coli O157:H7 (strain EC4115 / EHEC)

Class: Cell wall biogenesis

Member: Anhydro-N-acetylmuramic acid kinase, gene anmK (ECH74115_2352), UniProt B5Z474, EC 2.7.1.170
  1,6-anhydro-N-acetyl-beta-muramate + ATP + H2O = N-acetyl-D-muramate 6-phosphate + ADP + H(+) [RHEA:24952]
  Function: Catalyzes the specific phosphorylation of 1,6-anhydro-N-acetylmuramic acid (anhMurNAc) with the simultaneous cleavage of the 1,6-anhydro ring, generating MurNAc-6-P. Is required for the utilization of anhMurNAc either imported from the medium or derived from its own cell wall murein, and thus plays a role in cell wall recycling.
  Evidence for the pathway: by sequence model
Member: N-acetylmuramic acid 6-phosphate etherase, gene murQ (ECH74115_3658), UniProt B5YZX3, EC 4.2.1.126
  N-acetyl-D-muramate 6-phosphate + H2O = N-acetyl-D-glucosamine 6-phosphate + (R)-lactate [RHEA:26410]
  Evidence for the pathway: by sequence model
Member: N-acetyl-D-glucosamine kinase, gene nagK (ECH74115_1499), UniProt B5YWJ2, EC 2.7.1.59
  N-acetyl-D-glucosamine + ATP = N-acetyl-D-glucosamine 6-phosphate + ADP + H(+) [RHEA:17417]
  Evidence for the pathway: by sequence model
Member: Beta-hexosaminidase, gene nagZ (ECH74115_1487), UniProt B5YVX6, EC 3.2.1.52
  Hydrolysis of terminal non-reducing N-acetyl-D-hexosamine residues in N-acetyl-beta-D-hexosaminides.
  Location: Cytoplasm
  Evidence for the pathway: by sequence model
